Organism: Dinoroseobacter shibae (strain DSM 16493 / NCIMB 14021 / DFL 12)

Member: Isopentenyl-diphosphate Delta-isomerase, gene idi (Dshi_3527), UniProt A8LQ20, EC 5.3.3.2
  isopentenyl diphosphate = dimethylallyl diphosphate [RHEA:23284]
  Cofactors: Mg(2+), Mn(2+)
  Location: Cytoplasm
  Function: Catalyzes the 1,3-allylic rearrangement of the homoallylic substrate isopentenyl (IPP) to its highly electrophilic allylic isomer, dimethylallyl diphosphate (DMAPP).
  Evidence for the pathway: by sequence model

Pathway: chlorophyll biosynthesis (porphyrin-containing compound metabolism) in Dinoroseobacter shibae (strain DSM 16493 / NCIMB 14021 / DFL 12).
